Organism: Homo sapiens
Modification: glycosylation

Substrates and sites (the sources may list a subunit or partner of the modifying enzyme):
G6PD: Ser84 [SIGNOR; PMID 26399441]
PFKL: Ser529 [SIGNOR; PMID 22923583]
PFKM: Ser530 [SIGNOR; PMID 26399441]
PFKP: Ser540 [SIGNOR; PMID 26399441]
PYGL: Ser430 [SIGNOR; PMID 34939084]
SP1: Ser491 [HPRD; PMID 9343410]
YAP1: Ser109 [SIGNOR; PMID 34155345]

Enzyme: OGT
Protein name: UDP-N-acetylglucosamine--peptide N-acetylglucosaminyltransferase 110 kDa subunit